Operon: metE
Organism: Escherichia coli K-12 MG1655
Source: RegulonDB 14.5
Location: 4013053-4015314, forward strand
Promoter sequences: the transcription start is the capital letter

Genes in order:
1. metE (b3829): cobalamin-independent homocysteine transmethylase

Transcription units:
- metE, from promoter metEp, start -169 from metE, sequence cttcacttcggcatgaataatttgcgcttgaggaatatacagtaaccgccaattatggatGtgtaaacatctggacggcta; activated by MetR-L-homocysteine, OxyR; repressed by MetJ-SAM, FnrS. Unrated evidence, PMID 7608086, 2676984.
